# tpiA

Organism: Escherichia coli K-12 MG1655
Source: RegulonDB 14.5
Location: 4110740-4111507, reverse strand
Promoter sequences: the transcription start is the capital letter

Genes in order:
1. tpiA (b3919): triose-phosphate isomerase

Transcription units:
- tpiA, from promoter tpiAp2 (sigma70), start -62 from tpiA, sequence ggtttgaataaatgacaaaaagcaaagcctttgtgccgatgaatctctatactgtttcacAgacctgctgccctgcggggc; repressed by Cra. Weak evidence.
- tpiA, from promoter tpiAp (sigma38), start -62 from tpiA, sequence ggtttgaataaatgacaaaaagcaaagcctttgtgccgatgaatctctatactgtttcacAgacctgctgccctgcggggc; repressed by Cra. Weak evidence.
- tpiA, from promoter tpiAp1, start -17 from tpiA, sequence tctatactgtttcacagacctgctgccctgcggggcggccatcttcctttattcgcttatAagcgtggagaattaaaatgc. Unrated evidence.
